L-lysine biosynthesis via DAP pathway in Oryza sativa subsp. indica (Rice)

Class: Amino-acid biosynthesis

Sub-pathway: DL-2,6-diaminopimelate from LL-2,6-diaminopimelate
Step 1 of 1: Putative diaminopimelate epimerase, chloroplastic, gene DAPF, UniProt A2ZLS4, EC 5.1.1.7
  (2S,6S)-2,6-diaminopimelate = meso-2,6-diaminopimelate [RHEA:15393]
  Location: Plastid, chloroplast
